Regulon: CopR regulon
Organism: Lactobacillus casei ATCC 334
Source: RegPrecise 3
Regulator type: Transcription factor
Regulation mode: repressor
Size: 5 genes in 2 operons
Method: comparative genomics reconstruction; positions are relative to the first gene's start codon
Biological process: Copper homeostasis
Effector: Copper ion, (Cu2+)
Regulator family: CopY
Regulator locus tag: LSEI_1745, LSEI_A02
Regulog: CopR - Lactobacillaceae

Regulated operons:
Operon copR-copB
  Sites: GTGACTACAGTTGTAAACTA at -77 (score 5.4); GAGACTACAAACGTAAACTT at -46 (score 4.6)
  copR (LSEI_A02): Copper transport transcriptional regulator CopR, CopY family
  copB (LSEI_A01): Copper-translocating P-type ATPase (EC 3.6.3.4)
Operon copR-LSEI_1744-copB
  Sites: TGGTTTACAGTTGTAAATTA at -59 (score 5); TAGATTACAGATGTAAACGG at -29 (score 6.1)
  copR (LSEI_1745): Copper transport transcriptional regulator CopR, CopY family
  LSEI_1744: Hypothetical protein
  copB (LSEI_1743): Copper-translocating P-type ATPase (EC 3.6.3.4)
